One subsystem of Recon 2, a genome-scale metabolic model of Homo sapiens, version 2.04: 50 reactions.

- Flavin adenine dinucleotide reduced [mitochondrion] + Hexadecenoyl-CoA (n-C16:1CoA) [cytosol] → Flavin adenine dinucleotide oxidized [mitochondrion] + R group 1 Coenzyme A [cytosol]. R group artificial flux (C16:1), no gene assigned. Closed in the default model.
- R group 1 Coenzyme A + R group 2 Coenzyme A → 2 R total 3 Coenzyme A in the cytosol. R total flux 3 position, no gene assigned. Closed in the default model.
- Water + R total 3 Coenzyme A → proton + Coenzyme A + R total 3 position in the cytosol. R group coenzyme a ligase, no gene assigned. HR fatty acid metabolism - R groups = acyl groups, Rtotal, Rtotal2, Rtotal3 correspond to three possible acyl groups added to glycerol Carbon stoichiometry normalized wrt C16 R1 - C16 groups R2 - essential FA + associated derivatives R3 - non-essential, dietary FA (C18) R4 - monounsaturated FA R5 -other (C26, C24) NJ
- R total 3 Coenzyme A → Palmitoyl-CoA (n-C16:0CoA) in the cytosol. R group to palmitate conversion, no gene assigned. cytosolic conversion of pooled FA into palmitate (so subsequent transport into mit w/ FA oxidation can occur). Since Carbon stoichiometry normalized wrt C16 ratio between Rgroupcoa and pmtcoa is 1:1 HR fatty acid metabolism - R groups = acyl groups, Rtotal, Rtotal2, Rtotal3 correspond to three possible acyl groups added to glycerol R1 - C16 groups R2 - essential FA + associated derivatives R3 - non-essential, dietary FA (C18) R4 - monounsaturated FA R5 -other (C26, C24) NJ Closed in the default model.
- Palmitoyl-CoA (n-C16:0CoA) → R group 1 Coenzyme A in the cytosol. R group artificial flux, no gene assigned. Closed in the default model.
- R group 1 Coenzyme A → R total Coenzyme A in the cytosol. R total flux, no gene assigned. User defined, tissue specific fluxes that can be customized w/ various ratios of R1 through R5 NJ Closed in the default model.
- Water + R total Coenzyme A → proton + Coenzyme A + R total in the cytosol. R group coenzyme a ligase, no gene assigned. HR fatty acid metabolism - R groups = acyl groups, Rtotal, Rtotal2, Rtotal3 correspond to three possible acyl groups added to glycerol Carbon stoichiometry normalized wrt C16 R1 - C16 groups R2 - essential FA + associated derivatives R3 - non-essential, dietary FA (C18) R4 - monounsaturated FA R5 -other (C26, C24) NJ
- R total Coenzyme A → Palmitoyl-CoA (n-C16:0CoA) in the cytosol. R group to palmitate conversion, no gene assigned. cytosolic conversion of pooled FA into palmitate (so subsequent transport into mit w/ FA oxidation can occur). Since Carbon stoichiometry normalized wrt C16 ratio between Rgroupcoa and pmtcoa is 1:1 HR fatty acid metabolism - R groups = acyl groups, Rtotal, Rtotal2, Rtotal3 correspond to three possible acyl groups added to glycerol R1 - C16 groups R2 - essential FA + associated derivatives R3 - non-essential, dietary FA (C18) R4 - monounsaturated FA R5 -other (C26, C24) NJ Closed in the default model.
- Tetradecanoyl-CoA (n-C14:0CoA) → 0.875 R group 1 Coenzyme A in the cytosol. R group artificial flux, no gene assigned. Closed in the default model.
- proton [mitochondrion] + Nicotinamide adenine dinucleotide phosphate - reduced [mitochondrion] + 2 Flavin adenine dinucleotide reduced [mitochondrion] + alpha-Linolenoyl-CoA [cytosol] → Nicotinamide adenine dinucleotide phosphate [mitochondrion] + 2 Flavin adenine dinucleotide oxidized [mitochondrion] + 1.125 R group 2 Coenzyme A [cytosol]. R group artificial flux (C18:3, n-3), no gene assigned. Closed in the default model.
- R group 2 Coenzyme A + R group 4 Coenzyme A → 2 R total 2 coenzyme A in the cytosol. R total flux 2 position, no gene assigned. Closed in the default model.
- Water + R total 2 coenzyme A → proton + Coenzyme A + R total 2 position in the cytosol. R group coenzyme a ligase, no gene assigned. HR fatty acid metabolism - R groups = acyl groups, Rtotal, Rtotal2, Rtotal3 correspond to three possible acyl groups added to glycerol Carbon stoichiometry normalized wrt C16 R1 - C16 groups R2 - essential FA + associated derivatives R3 - non-essential, dietary FA (C18) R4 - monounsaturated FA R5 -other (C26, C24) NJ
- R total 2 coenzyme A → Palmitoyl-CoA (n-C16:0CoA) in the cytosol. R group to palmitate conversion, no gene assigned. cytosolic conversion of pooled FA into palmitate (so subsequent transport into mit w/ FA oxidation can occur). Since Carbon stoichiometry normalized wrt C16 ratio between Rgroupcoa and pmtcoa is 1:1 HR fatty acid metabolism - R groups = acyl groups, Rtotal, Rtotal2, Rtotal3 correspond to three possible acyl groups added to glycerol R1 - C16 groups R2 - essential FA + associated derivatives R3 - non-essential, dietary FA (C18) R4 - monounsaturated FA R5 -other (C26, C24) NJ Closed in the default model.
- R group 2 Coenzyme A → R total Coenzyme A in the cytosol. R total flux, no gene assigned. User defined, tissue specific fluxes that can be customized w/ various ratios of R1 through R5 NJ Closed in the default model.
- proton [mitochondrion] + Nicotinamide adenine dinucleotide phosphate - reduced [mitochondrion] + 2 Flavin adenine dinucleotide reduced [mitochondrion] + gamma-linolenoyl-CoA(4-) [cytosol] → Nicotinamide adenine dinucleotide phosphate [mitochondrion] + 2 Flavin adenine dinucleotide oxidized [mitochondrion] + 1.125 R group 2 Coenzyme A [cytosol]. R group artificial flux, no gene assigned. Closed in the default model.
- 2 proton [mitochondrion] + 2 Nicotinamide adenine dinucleotide phosphate - reduced [mitochondrion] + 2 Flavin adenine dinucleotide reduced [mitochondrion] + stearidonyl coenzyme A [cytosol] → 2 Nicotinamide adenine dinucleotide phosphate [mitochondrion] + 2 Flavin adenine dinucleotide oxidized [mitochondrion] + 1.125 R group 2 Coenzyme A [cytosol]. R group artificial flux, no gene assigned. Closed in the default model.
- proton [mitochondrion] + Nicotinamide adenine dinucleotide phosphate - reduced [mitochondrion] + 2 Flavin adenine dinucleotide reduced [mitochondrion] + dihomo-gamma-linolenyl coenzyme A [cytosol] → Nicotinamide adenine dinucleotide phosphate [mitochondrion] + 2 Flavin adenine dinucleotide oxidized [mitochondrion] + 1.25 R group 2 Coenzyme A [cytosol]. R group artificial flux, no gene assigned. Closed in the default model.
- 2 proton [mitochondrion] + 2 Nicotinamide adenine dinucleotide phosphate - reduced [mitochondrion] + 2 Flavin adenine dinucleotide reduced [mitochondrion] + arachidonoyl-CoA(4-) [cytosol] → 2 Nicotinamide adenine dinucleotide phosphate [mitochondrion] + 2 Flavin adenine dinucleotide oxidized [mitochondrion] + 1.25 R group 2 Coenzyme A [cytosol]. R group artificial flux, no gene assigned. Closed in the default model.
- arachidyl coenzyme A → 1.25 R group 2 Coenzyme A in the cytosol. R group artificial flux, no gene assigned. Closed in the default model.
- 2 proton [mitochondrion] + 2 Nicotinamide adenine dinucleotide phosphate - reduced [mitochondrion] + 3 Flavin adenine dinucleotide reduced [mitochondrion] + timnodonyl coenzyme A [cytosol] → 2 Nicotinamide adenine dinucleotide phosphate [mitochondrion] + 3 Flavin adenine dinucleotide oxidized [mitochondrion] + 1.25 R group 2 Coenzyme A [cytosol]. R group artificial flux, no gene assigned. Closed in the default model.
- 2 proton [mitochondrion] + 2 Nicotinamide adenine dinucleotide phosphate - reduced [mitochondrion] + 2 Flavin adenine dinucleotide reduced [mitochondrion] + adrenyl coenzyme A [cytosol] → 2 Nicotinamide adenine dinucleotide phosphate [mitochondrion] + 2 Flavin adenine dinucleotide oxidized [mitochondrion] + 1.375 R group 2 Coenzyme A [cytosol]. R group artificial flux, no gene assigned. Closed in the default model.
- proton [mitochondrion] + Nicotinamide adenine dinucleotide phosphate - reduced [mitochondrion] + Flavin adenine dinucleotide reduced [mitochondrion] + linoleic coenzyme A [cytosol] → Nicotinamide adenine dinucleotide phosphate [mitochondrion] + Flavin adenine dinucleotide oxidized [mitochondrion] + 1.125 R group 2 Coenzyme A [cytosol]. R group artificial flux, no gene assigned. Closed in the default model.
- 2 proton [mitochondrion] + 2 Nicotinamide adenine dinucleotide phosphate - reduced [mitochondrion] + 3 Flavin adenine dinucleotide reduced [mitochondrion] + clupanodonyl CoA [cytosol] → 2 Nicotinamide adenine dinucleotide phosphate [mitochondrion] + 3 Flavin adenine dinucleotide oxidized [mitochondrion] + 1.375 R group 2 Coenzyme A [cytosol]. R group artificial flux, no gene assigned. Closed in the default model.
- 2 proton [mitochondrion] + 2 Nicotinamide adenine dinucleotide phosphate - reduced [mitochondrion] + 3 Flavin adenine dinucleotide reduced [mitochondrion] + docosa-4,7,10,13,16-pentaenoyl coenzyme A [cytosol] → 2 Nicotinamide adenine dinucleotide phosphate [mitochondrion] + 3 Flavin adenine dinucleotide oxidized [mitochondrion] + 1.375 R group 2 Coenzyme A [cytosol]. R group artificial flux, no gene assigned. Closed in the default model.
- 3 proton [mitochondrion] + 3 Nicotinamide adenine dinucleotide phosphate - reduced [mitochondrion] + 3 Flavin adenine dinucleotide reduced [mitochondrion] + cervonyl coenzyme A [cytosol] → 3 Nicotinamide adenine dinucleotide phosphate [mitochondrion] + 3 Flavin adenine dinucleotide oxidized [mitochondrion] + 1.375 R group 2 Coenzyme A [cytosol]. R group artificial flux, no gene assigned. Closed in the default model.
- Stearoyl-CoA (n-C18:0CoA) → 1.125 R group 3 Coenzyme A in the cytosol. R group artificial flux, no gene assigned. Closed in the default model.
- R group 3 Coenzyme A → R total Coenzyme A in the cytosol. R total flux, no gene assigned. User defined, tissue specific fluxes that can be customized w/ various ratios of R1 through R5 NJ Closed in the default model.
- Flavin adenine dinucleotide reduced [mitochondrion] + Octadecenoyl-CoA (n-C18:1CoA) [cytosol] → Flavin adenine dinucleotide oxidized [mitochondrion] + 1.125 R group 3 Coenzyme A [cytosol]. R group artificial flux, no gene assigned. Closed in the default model.
- Flavin adenine dinucleotide reduced [mitochondrion] + vaccenyl coenzyme A [cytosol] → Flavin adenine dinucleotide oxidized [mitochondrion] + 1.125 R group 3 Coenzyme A [cytosol]. R group artificial flux, no gene assigned. Closed in the default model.
- 2 Flavin adenine dinucleotide reduced [mitochondrion] + linoelaidyl coenzyme A [cytosol] → 2 Flavin adenine dinucleotide oxidized [mitochondrion] + 1.125 R group 3 Coenzyme A [cytosol]. R group artificial flux, no gene assigned. Closed in the default model.
- Flavin adenine dinucleotide reduced [mitochondrion] + Hexadecenoyl-CoA (n-C16:1CoA) [cytosol] → Flavin adenine dinucleotide oxidized [mitochondrion] + R group 4 Coenzyme A [cytosol]. R group artificial flux, no gene assigned. Closed in the default model.
- R group 4 Coenzyme A → R total Coenzyme A in the cytosol. R total flux, no gene assigned. User defined, tissue specific fluxes that can be customized w/ various ratios of R1 through R5 NJ Closed in the default model.
- Flavin adenine dinucleotide reduced [mitochondrion] + Octadecenoyl-CoA (n-C18:1CoA) [cytosol] → Flavin adenine dinucleotide oxidized [mitochondrion] + 1.125 R group 4 Coenzyme A [cytosol]. R group artificial flux, no gene assigned. Closed in the default model.
- Flavin adenine dinucleotide reduced [mitochondrion] + vaccenyl coenzyme A [cytosol] → Flavin adenine dinucleotide oxidized [mitochondrion] + 1.125 R group 4 Coenzyme A [cytosol]. R group artificial flux, no gene assigned. Closed in the default model.
- 2 Flavin adenine dinucleotide reduced [mitochondrion] + linoelaidyl coenzyme A [cytosol] → 2 Flavin adenine dinucleotide oxidized [mitochondrion] + 1.125 R group 4 Coenzyme A [cytosol]. R group artificial flux, no gene assigned. Closed in the default model.
- Flavin adenine dinucleotide reduced [mitochondrion] + nervonyl coenzyme A [cytosol] → Flavin adenine dinucleotide oxidized [mitochondrion] + 1.5 R group 4 Coenzyme A [cytosol]. R group artificial flux, no gene assigned. Closed in the default model.
- Flavin adenine dinucleotide reduced [mitochondrion] + trans-Octadec-2-enoyl-CoA [cytosol] → Flavin adenine dinucleotide oxidized [mitochondrion] + 1.125 R group 4 Coenzyme A [cytosol]. R group artificial flux, no gene assigned. Closed in the default model.
- lignocericyl coenzyme A → 1.5 R group 5 Coenzyme A in the cytosol. R group artificial flux, no gene assigned. Closed in the default model.
- R group 5 Coenzyme A → R total Coenzyme A in the cytosol. R total flux, no gene assigned. User defined, tissue specific fluxes that can be customized w/ various ratios of R1 through R5 NJ Closed in the default model.
- Hexacosanoyl-CoA (n-C26:0CoA) → 1.625 R group 5 Coenzyme A in the cytosol. R group artificial flux, no gene assigned. Closed in the default model.
- 2 proton [mitochondrion] + 2 Nicotinamide adenine dinucleotide phosphate - reduced [mitochondrion] + 2 Flavin adenine dinucleotide reduced [mitochondrion] + eicosatetranoyl coenzyme A [cytosol] → 2 Nicotinamide adenine dinucleotide phosphate [mitochondrion] + 2 Flavin adenine dinucleotide oxidized [mitochondrion] + 1.25 R group 5 Coenzyme A [cytosol]. R group artificial flux, no gene assigned. Closed in the default model.
- 2 proton [mitochondrion] + 2 Nicotinamide adenine dinucleotide phosphate - reduced [mitochondrion] + 3 Flavin adenine dinucleotide reduced [mitochondrion] + tetracosapentaenoyl coenzyme A, n-6 [cytosol] → 2 Nicotinamide adenine dinucleotide phosphate [mitochondrion] + 3 Flavin adenine dinucleotide oxidized [mitochondrion] + 1.5 R group 5 Coenzyme A [cytosol]. R group artificial flux, no gene assigned. Closed in the default model.
- 2 proton [mitochondrion] + 2 Nicotinamide adenine dinucleotide phosphate - reduced [mitochondrion] + 3 Flavin adenine dinucleotide reduced [mitochondrion] + tetracosapentaenoyl coenzyme A, n-3 [cytosol] → 2 Nicotinamide adenine dinucleotide phosphate [mitochondrion] + 3 Flavin adenine dinucleotide oxidized [mitochondrion] + 1.5 R group 5 Coenzyme A [cytosol]. R group artificial flux, no gene assigned. Closed in the default model.
- 2 proton [mitochondrion] + 2 Nicotinamide adenine dinucleotide phosphate - reduced [mitochondrion] + 2 Flavin adenine dinucleotide reduced [mitochondrion] + tetracosatetraenoyl coenzyme A [cytosol] → 2 Nicotinamide adenine dinucleotide phosphate [mitochondrion] + 2 Flavin adenine dinucleotide oxidized [mitochondrion] + 1.5 R group 5 Coenzyme A [cytosol]. R group artificial flux, no gene assigned. Closed in the default model.
- 3 proton [mitochondrion] + 3 Nicotinamide adenine dinucleotide phosphate - reduced [mitochondrion] + 3 Flavin adenine dinucleotide reduced [mitochondrion] + tetracosahexaenoyl coenzyme A [cytosol] → 3 Nicotinamide adenine dinucleotide phosphate [mitochondrion] + 3 Flavin adenine dinucleotide oxidized [mitochondrion] + 1.5 R group 5 Coenzyme A [cytosol]. R group artificial flux, no gene assigned. Closed in the default model.
- Flavin adenine dinucleotide reduced [mitochondrion] + trans-Hexadec-2-enoyl-CoA [cytosol] → Flavin adenine dinucleotide oxidized [mitochondrion] + R group 6 Coenzyme A [cytosol]. R group artificial flux, no gene assigned. Closed in the default model.
- R group 6 Coenzyme A → R total Coenzyme A in the cytosol. R total flux, no gene assigned. User defined, tissue specific fluxes that can be customized w/ various ratios of R1 through R6 NJ Closed in the default model.
- R total Coenzyme A → Palmitoyl-CoA (n-C16:0CoA) in the mitochondrion. R group to palmitate conversion, no gene assigned. cytosolic conversion of pooled FA into palmitate (so subsequent transport into mit w/ FA oxidation can occur). Since Carbon stoichiometry normalized wrt C16 ratio between Rgroupcoa and pmtcoa is 1:1 HR fatty acid metabolism - R groups = acyl groups, Rtotal, Rtotal2, Rtotal3 correspond to three possible acyl groups added to glycerol R1 - C16 groups R2 - essential FA + associated derivatives R3 - non-essential, dietary FA (C18) R4 - monounsaturated FA R5 -other (C26, C24) NJ Closed in the default model.
- R total 2 coenzyme A → Palmitoyl-CoA (n-C16:0CoA) in the mitochondrion. R group to palmitate conversion, no gene assigned. cytosolic conversion of pooled FA into palmitate (so subsequent transport into mit w/ FA oxidation can occur). Since Carbon stoichiometry normalized wrt C16 ratio between Rgroupcoa and pmtcoa is 1:1 HR fatty acid metabolism - R groups = acyl groups, Rtotal, Rtotal2, Rtotal3 correspond to three possible acyl groups added to glycerol R1 - C16 groups R2 - essential FA + associated derivatives R3 - non-essential, dietary FA (C18) R4 - monounsaturated FA R5 -other (C26, C24) NJ Closed in the default model.
- R total 3 Coenzyme A → Palmitoyl-CoA (n-C16:0CoA) in the mitochondrion. R group to palmitate conversion, no gene assigned. cytosolic conversion of pooled FA into palmitate (so subsequent transport into mit w/ FA oxidation can occur). Since Carbon stoichiometry normalized wrt C16 ratio between Rgroupcoa and pmtcoa is 1:1 HR fatty acid metabolism - R groups = acyl groups, Rtotal, Rtotal2, Rtotal3 correspond to three possible acyl groups added to glycerol R1 - C16 groups R2 - essential FA + associated derivatives R3 - non-essential, dietary FA (C18) R4 - monounsaturated FA R5 -other (C26, C24) NJ Closed in the default model.

Subsystem: R group synthesis